Organism: Rattus norvegicus (Rat)

Sub-pathway: CTP from UDP
Step 2 of 2: CTP synthase 2, gene Ctps2, UniProt Q5U2N0, EC 6.3.4.2
  UTP + L-glutamine + ATP + H2O => CTP + L-glutamate + ADP + phosphate + 2 H(+) [RHEA:26426]
  L-glutamine + H2O => L-glutamate + NH4(+) [RHEA:15889]
  UTP + NH4(+) + ATP => CTP + ADP + phosphate + 2 H(+) [RHEA:16597]
  Regulation: GTP is an allosteric activator. Strongly inhibited by CTP as part of feedback inhibition loop.
  Location: Cytoplasm, cytosol. Nucleus
  Evidence for the pathway: by similarity

Pathway: CTP biosynthesis via de novo pathway (pyrimidine metabolism) in Rattus norvegicus (Rat).
